Action of COX-2 inhibitors in the arachidonic acid pathway
Chemoprevention in Skin Cancer: What Advice?. Ariadna Ortiz-Brugués, et al. Cancers (Basel). 2026 Feb;18(3). PMC12896719, F4

Mechanisms of action of COX-2 inhibitors in the arachidonic acid pathway. Ultraviolet (UV) radiation induces arachidonic acid metabolism and upregulation of cyclooxygenase-2 (COX-2), leading to increased levels of prostaglandin E2 (PGE2). PGE2 promotes cell proliferation, apoptosis, tumor angiogenesis, immune responsiveness, and metastasis via VEGF-c. COX-2 inhibitors, such as celecoxib and aspirin, block this pathway, thereby modulating these processes and potentially reducing cancer progression
